RUNDC3A (RUN domain containing 3A)
Signalling relations curated in SPIKE. Organism: Homo sapiens.

Interacts with: GFI1B (Y2H) [PMID 16713569]; AP1M1 (Y2H) [PMID 16189514]; RAP2B (Y2H) [PMID 16189514]; EIF3E (Y2H) [PMID 16189514]; AP2M1 (Y2H) [PMID 16189514]